MNXR135540: dGTP:depurinated-DNA purine transferase

Reaction: dGTP (MNXM344) + Depurinated DNA (MNXM728958) = DNA (MNXM634) + 2-deoxyribose 5-triphosphate (MNXM91171)
Not balanced or not checked.
EC numbers: 2.6.99.1 (dATP(dGTP)--DNA purinetransferase)

The same reaction in each source database:
- ModelSEED rxn07226 (dGTP:depurinated-DNA purine transferase): dGTP + Depurinated DNA = Deoxyribose triphosphate + DNA
